Glycine biosynthesis in Streptococcus agalactiae serotype Ia (strain ATCC 27591 / A909 / CDC SS700)

Class: Amino-acid biosynthesis

Sub-pathway: glycine from L-serine
Step 1 of 1: Serine hydroxymethyltransferase, gene glyA (SAK_1160), UniProt Q3K122, EC 2.1.2.1
  (6R)-5,10-methylene-5,6,7,8-tetrahydrofolate + glycine + H2O = (6S)-5,6,7,8-tetrahydrofolate + L-serine [RHEA:15481]
  Cofactors: pyridoxal 5'-phosphate
  Location: Cytoplasm
  Function: Catalyzes the reversible interconversion of serine and glycine with tetrahydrofolate (THF) serving as the one-carbon carrier. This reaction serves as the major source of one-carbon groups required for the biosynthesis of purines, thymidylate, methionine, and other important biomolecules. Also exhibits THF-independent aldolase activity toward beta-hydroxyamino acids, producing glycine and aldehydes, via a retro-aldol mechanism.
  Evidence for the pathway: by sequence model
